Heparin
Mus musculus, Comparative Toxicogenomics Database, MeSH D006493

Heparin affects the activity of protein:
- Fgf3 (PMID 7592624)
- Fgfr2 (PMID 1373495)
- Fgfr3 (PMID 1379594)

Heparin results in increased expression of mRNA:
- Mmp9, Plat (PMID 14630814)

Heparin results in increased expression of protein:
- Mmp9 (PMID 16190367)
- Plat (PMID 14630814)

Heparin results in decreased phosphorylation of protein:
- Ptk2, Pxn (PMID 18674534)

Heparin binds to protein:
- Ccl11 (PMID 17384413)

Heparin binds to protein alternative form:
- Col18a1 (PMID 15604266)

Heparin results in decreased activity of protein:
- F10 (PMID 8950779)

Heparin analog results in increased activity of protein:
- Fgf23 (PMID 16081635)

Heparin results in decreased expression of mRNA:
- Hamp (PMID 25686467)

Interactions in context:
- Heparin inhibits the reaction [Paraoxon results in increased expression of CAPN1 protein] (PMID 26998625)
- Heparin inhibits the reaction [Paraoxon results in increased expression of CAPN2 protein] (PMID 26998625)
- Heparin inhibits the reaction [Paraoxon results in increased expression of and affects the activity of CASP12 protein] (PMID 26998625)
- Heparin inhibits the reaction [Paraoxon results in increased expression of CASP12 protein] (PMID 20079824)
- Heparin inhibits the reaction [Paraoxon results in increased expression of and affects the activity of CASP3 protein] (PMID 26998625)
- Heparin inhibits the reaction [PLG protein affects the degradation of CCL11 protein] (PMID 17384413)
- Heparin results in increased expression of [F2 protein binds to SERPINC1 protein] (PMID 16961586)
- Heparin promotes the reaction [FGFR1 protein binds to FGF1 protein] (PMID 1379594)
- Heparin promotes the reaction [FGFR3 protein binds to FGF1 protein] (PMID 1379594)
- Heparin promotes the reaction [FGFR1 protein binds to FGF2 protein] (PMID 1379594)
- Heparin promotes the reaction [FGFR2 protein binds to FGF2 protein] (PMID 1373495)
- Heparin inhibits the reaction [Tetradecanoylphorbol Acetate results in increased activity of JUN protein] (PMID 1730747)
- Heparin inhibits the reaction [sodium chlorate results in decreased phosphorylation of MAPK1 protein] (PMID 19937756)
- Heparin inhibits the reaction [sodium chlorate results in decreased phosphorylation of MAPK3 protein] (PMID 19937756)
- Heparin results in increased metabolism of and results in increased activity of MMP9 protein (PMID 14630814)

Effects on cell and tissue processes:
- Heparin affects adipose tissue development, in Fibroblasts, Cell Line (PMID 18674534)
- Heparin affects adipose tissue development, in Stromal Cells, Cell Line (PMID 18674534)
- Heparin affects adipose tissue development, in Stromal Cells, Cell Line, Transformed (PMID 18674534)
- Heparin results in increased adipose tissue development, in Stromal Cells (PMID 15467912)
- Heparin results in increased apoptotic process, in Melanocytes, Cell Line, Tumor (PMID 18474396)
- Heparin promotes the reaction [CCL11 protein results in increased cell chemotaxis], in Eosinophils (PMID 17384413)
- Heparin analog results in decreased cell population proliferation, in Breast, Epithelial Cells, Cell Line, Tumor (PMID 7991988)
- Heparin results in decreased cell population proliferation, in Melanocytes, Cell Line, Tumor (PMID 18474396)
- Heparin results in decreased cell population proliferation, in Breast, Epithelial Cells, Cell Line, Tumor (PMID 7991988)
- Heparin results in decreased cell population proliferation, in NIH 3T3 Cells (PMID 8106075)
- Heparin results in decreased cell population proliferation, in Fibroblasts, Cell Line, Transformed (PMID 8106075)
- Heparin results in decreased complement activation (PMID 16582686)
- Heparin inhibits the reaction [TNF protein results in increased leukocyte tethering or rolling], in Mesentery, Venules, Leukocytes (PMID 10861269)
- Heparin results in decreased multicellular organismal iron ion homeostasis, in Tissues (PMID 25686467)
- Heparin inhibits the reaction [Paraoxon results in increased positive regulation of release of cytochrome c from mitochondria], in Cell Line, Tumor (PMID 26998625)
